nitrate reduction I (denitrification)

Organisms with evidence: Stutzerimonas stutzeri, Escherichia coli K-12, Nitrosomonas europaea, Rhodobacter capsulatus, Methylococcus capsulatus str. Bath, Cupriavidus necator
Source: MetaCyc

Reactions in order:
1. an electron-transfer quinol + nitrate + 2 H+ <=> an electron-transfer quinone + 2 H+ [out] + nitrite + H2O (EC 1.7.5.1; RXN-11236)
   enzyme: nitrate reductase [Pseudomonas stutzeri], encoded by narH (A4VHZ3) + narG (A4VHZ2) + narI (A4VHZ5); cofactors: bis(guanylyl molybdopterin) cofactor, a [3Fe-4S] iron-sulfur cluster, heme b, a [4Fe-4S] iron-sulfur cluster; inhibited by azide (competitive), hydrogen cyanide (competitive); located in membrane
2. nitrate [out] + nitrite => nitrate + nitrite [out] (TRANS-RXN0-239)
   enzyme: nitrate:nitrite antiporter [Escherichia coli], encoded by narU (b1469), narK (b1223)
3. nitrite + a reduced cytochrome c551 + 2 H+ <=> H2O + nitric oxide + an oxidized cytochrome c551 (EC 1.7.2.1; RXN-15838)
   enzyme: nitrite reductase [Pseudomonas stutzeri], encoded by nirS (P24040); cofactors: heme c, ferroheme d1; located in periplasm (sensu Gram-negative Bacteria)
4. 2 reduced c-type cytochrome + 2 nitric oxide + 2 H+ => nitrous oxide + 2 oxidized c-type cytochrome + H2O (EC 1.7.2.5; NITRIC-OXIDE-REDUCTASE-RXN)
   enzyme: nitric oxide reductase [Nitrosomonas europaea], encoded by norS (Q82WJ0) + norY (Q82WJ1), norC (Q82TA4) + norB (Q82TA3), cycA1 (NE2337)
   enzyme: nitric oxide reductase [Rhodobacter capsulatus], encoded by cycP (Q9LA83); located in periplasm (sensu Gram-negative Bacteria)
   enzyme: nitric oxide reductase [Pseudomonas stutzeri], encoded by norB (P98008) + norC (Q52527); inhibited by an L-1-phosphatidyl-sn-glycerol, a fatty acid, a cardiolipin; located in membrane
   enzyme: nitric oxide reductase [Methylococcus capsulatus], encoded by cytS (G1UBD5); located in periplasm (sensu Gram-negative Bacteria)
   enzyme: nitric oxide reductase, gene not recorded (protein hydrazine/hydroxylamine oxidoreductase subunit)
5. 2 reduced c-type cytochrome + nitrous oxide + 2 H+ => 2 oxidized c-type cytochrome + H2O + N2 (EC 1.7.2.4; RXN-12130)
   enzyme: nitrous-oxide reductase [Cupriavidus necator], encoded by nosZ (PHG252); cofactors: Cu2+
   enzyme: nitrous oxide reductase [Pseudomonas stutzeri], encoded by nosZ (P19573); cofactors: Cu2+; inhibited by nitric oxide, carbon monoxide, acetylene, azide, hydrogen cyanide, dithionite; located in periplasm (sensu Gram-negative Bacteria)

Genes (14): narH, narG, narI, narU, narK, nirS, norS, norY, cycP, norB, norC, cytS, cycA1, nosZ

Identifier: DENITRIFICATION-PWY
Synonyms: denitrification; nitrate respiration
Pathway class: Anaerobic Respiration; Denitrification; Nitrate Reduction
Expected taxonomic range: Fungi; Archaea; Bacteria
Key reactions: nitrous oxide reductase; nitric oxide reductase (cytochrome)
